ZFP62 (Homo sapiens): relations recorded in Comparative Toxicogenomics Database
Pathway Commons computed the links between genes from records about chemicals. Many just mean that two genes share a chemical or a treatment in the cited papers.

ZFP62 has its expression controlled by INS [PMID 28628672].
ZFP62 is affected by 1-nitropyrene [PMID 19041380]; 3-isobutyl-1-methyl-7H-xanthine [PMID 28628672]; N(alpha)-methyl-L-tryptophan [PMID 31054353]; Resveratrol [PMID 23557933]; aristolochic acid A [PMID 33212167]; benzo[a]pyrene [PMID 27901495]; bisphenol A [PMID 28628672]; carbamazepine [PMID 25979313]; copper(II) sulfate [PMID 19549813]; dexamethasone [PMID 28628672]; doxorubicin [PMID 29803840]; ethyl methanesulfonate [PMID 23649840]; gallic acid [PMID 34408198]; hydralazine [PMID 17183730]; hydrogen peroxide [PMID 20044591]; indometacin [PMID 28628672]; leflunomide [PMID 28988120]; menadione [PMID 20044591]; methyl methanesulfonate [PMID 23649840]; methylisothiazolinone [PMID 31629900]; ozone [PMID 35430440]; pentanal [PMID 26079696]; urethane [PMID 28818685]; valproic acid [PMID 17183730, 23179753, 25979313].